Organism: Pseudomonas syringae pv. syringae (strain B728a)

Member: Glycerol-3-phosphate dehydrogenase [NAD(P)+], gene gpsA (Psyr_2022), UniProt Q4ZUV7, EC 1.1.1.94
  dihydroxyacetone phosphate + NADH + H(+) => sn-glycerol 3-phosphate + NAD(+) [RHEA:11092]
  dihydroxyacetone phosphate + NADPH + H(+) => sn-glycerol 3-phosphate + NADP(+) [RHEA:11096]
  Location: Cytoplasm
  Evidence for the pathway: by sequence model

Pathway: glycerophospholipid metabolism (membrane lipid metabolism) in Pseudomonas syringae pv. syringae (strain B728a).
